Reaction: [Reduced NADPH---hemoprotein reductase] (MNXM728239) + O2 (MNXM735438) + Fatty acid (MNXM739606) = omega-Hydroxy fatty acid (MNXM729097) + [Oxidized NADPH---hemoprotein reductase] (MNXM729103) + H2O (WATER)
Not balanced or not checked.
Compounds:
- [Reduced NADPH---hemoprotein reductase] (MNXM728239; keggC:C03024)
- O2 (MNXM735438; chebi:15379), O2, charge 0, SMILES O=O
- Fatty acid (MNXM739606; keggC:C00162), CHO2*, charge 0, SMILES [*]C(=O)O
- omega-Hydroxy fatty acid (MNXM729097; keggC:C03547), C2H4O3, charge 0, SMILES O=C(O)CO
- [Oxidized NADPH---hemoprotein reductase] (MNXM729103; keggC:C03161)
- H2O (WATER; mnx:WATER), H2O, charge 0, SMILES [H]O[H]

The same reaction in each source database:
- KEGG: Fatty acid + Oxygen + [Reduced NADPH---hemoprotein reductase] <=> omega-Hydroxy fatty acid + [Oxidized NADPH---hemoprotein reductase] + H2O

Names: fatty acid,[reduced NADPH---hemoprotein reductase]:oxygen oxidoreductase (omega-hydroxylating); ultra-long-chain fatty acid omega-hydroxylase; long-chain fatty acid omega-monooxygenase
EC numbers: 1.14.14.177 (ultra-long-chain fatty acid omega-hydroxylase); 1.14.14.80 (long-chain fatty acid omega-monooxygenase)
Source identifiers: KEGG R01348
MetaNetX MNXR106941
